Nucleotide metabolism pathway
Metabolomic profiling of human lung tumor tissues – nucleotide metabolism as a candidate for therapeutic interventions and biomarkers. Paula Moreno, et al. Mol Oncol. 2018 Oct;12(10):1778-1796. PMC6165994, F5

(A) Nucleotide metabolism pathway. The heatmap shows the mean of the log‐transformed tumor/normal ratios for metabolites in AC (orange) and squamous cell cancer (blue). Increase (red) or decrease (green) in metabolite level. *P < 0.05, **P < 0.01 and ***P < 0.001. (B) PLS‐DA obtained for AC and SCC tissues using significant nucleotides and metabolites between normal and cancerous tissue. The datasets included those metabolites that were statistically significant in AC and SCC compared with normal tissue (37 and 61 metabolites for AC and SCC, respectively). The third PLS‐DA was obtained using the fold change value of each metabolite between normal and cancerous tissue in order to compare both types of carcinomas. For this purpose, we only considered those metabolites that were commonly altered in AC and SCC cases compared with normal tissue (34 metabolites). (C) Top 10 nucleotides and derivatives ranked by their discriminatory capability (expressed as mean decrease accuracy) provided by random forest analysis for AC and SCC cases.
